Dihydrotestosterone
Ovis aries, Comparative Toxicogenomics Database, MeSH D013196

Dihydrotestosterone results in increased expression of protein:
- AGRP (PMID 21418339)
